Pathway figure: LMP with STAT3 signaling pathway promotes pyroptosis and ferroptosis
Paper: Ferroptosis and pyroptosis are connected through autophagy: a new perspective of overcoming drug resistance. Peng Zhao, et al. Mol Cancer. 2025;24(NA). PMC11740669, F6
Automatic matches of the figure's words to Homo sapiens gene names (unchecked): NLRP3, CGAS, GSDMD, GSDME, LAMP1, CTSD, CTSB, STAT3, NCOA4

Caption: LMP with STAT3 signaling pathway promotes pyroptosis and ferroptosis. LMP causes the release of CTSB and CTSD. Cytoplasmic CTSB induces pyroptosis through the NLRP3-Caspase-1-GSDMD pathway and the Caspase-3-GSDME pathway. Low levels of LMP activate NLRP3 inflammasome by triggering cellular K + efflux. High levels of LMP caused an increase in NLRP3 ubiquitination. After CTSB translocates to the nucleus, it causes DNA damage, activating cGAS-STING and inducing autophagy. At the same time, STING colocalizes with LAMP1 in lysosomes, exacerbating LMP. The MEK/ERK signaling pathway promotes ferritinophagy and ferroptosis by phosphorylating STAT3 to up-regulate CTSB and NCOA4 expression
